1-Methyl-4-phenyl-1,2,3,6-tetrahydropyridine (part 3 of 8)
Mus musculus, Comparative Toxicogenomics Database, MeSH D015632

- [Caffeine co-treated with 1-Methyl-4-phenyl-1,2,3,6-tetrahydropyridine] results in decreased expression of GHITM mRNA (PMID 20230807)
- Caffeine inhibits the reaction [1-Methyl-4-phenyl-1,2,3,6-tetrahydropyridine results in decreased expression of GHITM mRNA] (PMID 20230807)
- [Nicotine co-treated with 1-Methyl-4-phenyl-1,2,3,6-tetrahydropyridine] results in increased expression of GHITM mRNA (PMID 20230807)
- Nicotine inhibits the reaction [1-Methyl-4-phenyl-1,2,3,6-tetrahydropyridine results in decreased expression of GHITM mRNA] (PMID 20230807)
- [Caffeine co-treated with 1-Methyl-4-phenyl-1,2,3,6-tetrahydropyridine] results in increased expression of GMFB mRNA (PMID 20230807)
- Caffeine promotes the reaction [1-Methyl-4-phenyl-1,2,3,6-tetrahydropyridine results in increased expression of GMFB mRNA] (PMID 20230807)
- [Nicotine co-treated with 1-Methyl-4-phenyl-1,2,3,6-tetrahydropyridine] results in increased expression of GMFB mRNA (PMID 20230807)
- Nicotine inhibits the reaction [1-Methyl-4-phenyl-1,2,3,6-tetrahydropyridine results in increased expression of GMFB mRNA] (PMID 20230807)
- [Nicotine co-treated with 1-Methyl-4-phenyl-1,2,3,6-tetrahydropyridine] results in decreased expression of GNAI2 mRNA (PMID 20230807)
- Nicotine inhibits the reaction [1-Methyl-4-phenyl-1,2,3,6-tetrahydropyridine results in decreased expression of GNAI2 mRNA] (PMID 20230807)
- [Caffeine co-treated with 1-Methyl-4-phenyl-1,2,3,6-tetrahydropyridine] results in increased expression of GOLT1B mRNA (PMID 20230807)
- Caffeine inhibits the reaction [1-Methyl-4-phenyl-1,2,3,6-tetrahydropyridine results in increased expression of GOLT1B mRNA] (PMID 20230807)
- [Nicotine co-treated with 1-Methyl-4-phenyl-1,2,3,6-tetrahydropyridine] results in increased expression of GOLT1B mRNA (PMID 20230807)
- Nicotine inhibits the reaction [1-Methyl-4-phenyl-1,2,3,6-tetrahydropyridine results in increased expression of GOLT1B mRNA] (PMID 20230807)
- [1-Methyl-4-phenyl-1,2,3,6-tetrahydropyridine co-treated with Probenecid] results in decreased expression of GPR55 protein (PMID 28807673)
- [Nicotine co-treated with 1-Methyl-4-phenyl-1,2,3,6-tetrahydropyridine] results in increased expression of GPRC5C mRNA (PMID 20230807)
- Nicotine inhibits the reaction [1-Methyl-4-phenyl-1,2,3,6-tetrahydropyridine results in increased expression of GPRC5C mRNA] (PMID 20230807)
- [Caffeine co-treated with 1-Methyl-4-phenyl-1,2,3,6-tetrahydropyridine] results in increased expression of GPX3 mRNA (PMID 20230807)
- Caffeine inhibits the reaction [1-Methyl-4-phenyl-1,2,3,6-tetrahydropyridine results in increased expression of GPX3 mRNA] (PMID 20230807)
- [Nicotine co-treated with 1-Methyl-4-phenyl-1,2,3,6-tetrahydropyridine] results in increased expression of GPX3 mRNA (PMID 20230807)
- Nicotine inhibits the reaction [1-Methyl-4-phenyl-1,2,3,6-tetrahydropyridine results in increased expression of GPX3 mRNA] (PMID 20230807)
- 3-Hydroxybutyric Acid inhibits the reaction [1-Methyl-4-phenyl-1,2,3,6-tetrahydropyridine results in decreased expression of GPX4 protein] (PMID 36435477)
- ferrostatin-1 inhibits the reaction [1-Methyl-4-phenyl-1,2,3,6-tetrahydropyridine results in decreased expression of GPX4 protein] (PMID 36435477)
- [Caffeine co-treated with 1-Methyl-4-phenyl-1,2,3,6-tetrahydropyridine] results in increased expression of GRID2 mRNA (PMID 20230807)
- Caffeine inhibits the reaction [1-Methyl-4-phenyl-1,2,3,6-tetrahydropyridine results in increased expression of GRID2 mRNA] (PMID 20230807)
- [Nicotine co-treated with 1-Methyl-4-phenyl-1,2,3,6-tetrahydropyridine] results in decreased expression of GRID2 mRNA (PMID 20230807)
- [Nicotine co-treated with 1-Methyl-4-phenyl-1,2,3,6-tetrahydropyridine] results in increased expression of GRID2 mRNA (PMID 20230807)
- Nicotine inhibits the reaction [1-Methyl-4-phenyl-1,2,3,6-tetrahydropyridine results in increased expression of GRID2 mRNA] (PMID 20230807)
- (3R)-((2,3-dihydro-5-methyl-3-((4-morpholinyl)methyl)pyrrolo-(1,2,3-de)-1,4-benzoxazin-6-yl)(1-naphthalenyl))methanone inhibits the reaction [1-Methyl-4-phenyl-1,2,3,6-tetrahydropyridine results in increased expression of GRIN1 protein] (PMID 28092019)
- cyclohexyl carbamic acid 3'-carbamoylbiphenyl-3-yl ester inhibits the reaction [1-Methyl-4-phenyl-1,2,3,6-tetrahydropyridine results in increased expression of GRIN1 protein] (PMID 28092019)
- 2,3,5,4'-tetrahydroxystilbene 2-O-glucopyranoside inhibits the reaction [1-Methyl-4-phenyl-1,2,3,6-tetrahydropyridine results in decreased phosphorylation of GSK3B protein] (PMID 23911879)
- bis(3)-cognitin inhibits the reaction [1-Methyl-4-phenyl-1,2,3,6-tetrahydropyridine results in decreased phosphorylation of GSK3B protein] (PMID 22891246)
- [Nicotine co-treated with 1-Methyl-4-phenyl-1,2,3,6-tetrahydropyridine] results in increased expression of GSTA4 mRNA (PMID 20230807)
- Nicotine inhibits the reaction [1-Methyl-4-phenyl-1,2,3,6-tetrahydropyridine results in increased expression of GSTA4 mRNA] (PMID 20230807)
- Nicotine inhibits the reaction [1-Methyl-4-phenyl-1,2,3,6-tetrahydropyridine results in increased expression of GSTA4 protein] (PMID 23933227)
- [Caffeine co-treated with 1-Methyl-4-phenyl-1,2,3,6-tetrahydropyridine] results in increased expression of GSTM6 mRNA (PMID 20230807)
- Caffeine promotes the reaction [1-Methyl-4-phenyl-1,2,3,6-tetrahydropyridine results in increased expression of GSTM6 mRNA] (PMID 20230807)
- [Nicotine co-treated with 1-Methyl-4-phenyl-1,2,3,6-tetrahydropyridine] results in increased expression of GSTM6 mRNA (PMID 20230807)
- Nicotine inhibits the reaction [1-Methyl-4-phenyl-1,2,3,6-tetrahydropyridine results in increased expression of GSTM6 mRNA] (PMID 20230807)
- [Caffeine co-treated with 1-Methyl-4-phenyl-1,2,3,6-tetrahydropyridine] results in decreased expression of HBA-A1 mRNA (PMID 20230807)
- Caffeine inhibits the reaction [1-Methyl-4-phenyl-1,2,3,6-tetrahydropyridine results in decreased expression of HBA-A1 mRNA] (PMID 20230807)
- [Nicotine co-treated with 1-Methyl-4-phenyl-1,2,3,6-tetrahydropyridine] results in decreased expression of HBA-A1 mRNA (PMID 20230807)
- Nicotine inhibits the reaction [1-Methyl-4-phenyl-1,2,3,6-tetrahydropyridine results in decreased expression of HBA-A1 mRNA] (PMID 20230807)
- [Caffeine co-treated with 1-Methyl-4-phenyl-1,2,3,6-tetrahydropyridine] results in increased expression of HELLS mRNA (PMID 20230807)
- Caffeine inhibits the reaction [1-Methyl-4-phenyl-1,2,3,6-tetrahydropyridine results in increased expression of HELLS mRNA] (PMID 20230807)
- [Nicotine co-treated with 1-Methyl-4-phenyl-1,2,3,6-tetrahydropyridine] results in increased expression of HELLS mRNA (PMID 20230807)
- Nicotine promotes the reaction [1-Methyl-4-phenyl-1,2,3,6-tetrahydropyridine results in increased expression of HELLS mRNA] (PMID 20230807)
- 1-Methyl-4-phenyl-1,2,3,6-tetrahydropyridine inhibits the reaction [Oxygen deficiency results in increased expression of HIF1A protein] (PMID 10961998)
- [3,4-dihydroxybenzoate co-treated with 1-Methyl-4-phenyl-1,2,3,6-tetrahydropyridine] results in increased expression of HIF1A mRNA (PMID 19679656)
- [Clioquinol co-treated with 1-Methyl-4-phenyl-1,2,3,6-tetrahydropyridine] results in increased expression of HIF1A protein (PMID 19679656)
- [Caffeine co-treated with 1-Methyl-4-phenyl-1,2,3,6-tetrahydropyridine] results in increased expression of HINT1 mRNA (PMID 20230807)
- Caffeine inhibits the reaction [1-Methyl-4-phenyl-1,2,3,6-tetrahydropyridine results in increased expression of HINT1 mRNA] (PMID 20230807)
- [Nicotine co-treated with 1-Methyl-4-phenyl-1,2,3,6-tetrahydropyridine] results in increased expression of HINT1 mRNA (PMID 20230807)
- Nicotine inhibits the reaction [1-Methyl-4-phenyl-1,2,3,6-tetrahydropyridine results in increased expression of HINT1 mRNA] (PMID 20230807)
- [Nicotine co-treated with 1-Methyl-4-phenyl-1,2,3,6-tetrahydropyridine] results in decreased expression of HIPK1 mRNA (PMID 20230807)
- Nicotine inhibits the reaction [1-Methyl-4-phenyl-1,2,3,6-tetrahydropyridine results in increased expression of HIPK1 mRNA] (PMID 20230807)
- 1,2-Dihydroxybenzene-3,5-Disulfonic Acid Disodium Salt inhibits the reaction [1-Methyl-4-phenyl-1,2,3,6-tetrahydropyridine results in increased expression of HMOX1 protein] (PMID 33368846)
- [3,4-dihydroxybenzoate co-treated with 1-Methyl-4-phenyl-1,2,3,6-tetrahydropyridine] results in increased expression of HMOX1 mRNA (PMID 19679656)
- [3,4-dihydroxybenzoate co-treated with 1-Methyl-4-phenyl-1,2,3,6-tetrahydropyridine] results in increased expression of HMOX1 protein (PMID 19679656)
- baicalin inhibits the reaction [1-Methyl-4-phenyl-1,2,3,6-tetrahydropyridine results in decreased expression of HMOX1 protein] (PMID 38016618)
- Levodopa inhibits the reaction [1-Methyl-4-phenyl-1,2,3,6-tetrahydropyridine results in increased expression of HMOX1 protein] (PMID 33368846)
- [Nicotine co-treated with Polylactic Acid-Polyglycolic Acid Copolymer] inhibits the reaction [1-Methyl-4-phenyl-1,2,3,6-tetrahydropyridine results in increased expression of HMOX1 protein] (PMID 23933227)
- Nicotine inhibits the reaction [1-Methyl-4-phenyl-1,2,3,6-tetrahydropyridine results in increased expression of HMOX1 protein] (PMID 23933227)
- Vincamine inhibits the reaction [1-Methyl-4-phenyl-1,2,3,6-tetrahydropyridine results in decreased expression of HMOX1 protein] (PMID 38629493)
- [Caffeine co-treated with 1-Methyl-4-phenyl-1,2,3,6-tetrahydropyridine] results in increased expression of HNRNPC mRNA (PMID 20230807)
- Caffeine promotes the reaction [1-Methyl-4-phenyl-1,2,3,6-tetrahydropyridine results in increased expression of HNRNPC mRNA] (PMID 20230807)
- [Nicotine co-treated with 1-Methyl-4-phenyl-1,2,3,6-tetrahydropyridine] results in decreased expression of HNRNPC mRNA (PMID 20230807)
- Nicotine inhibits the reaction [1-Methyl-4-phenyl-1,2,3,6-tetrahydropyridine results in decreased expression of HNRNPC mRNA] (PMID 20230807)
- HOTAIR affects the reaction [1-Methyl-4-phenyl-1,2,3,6-tetrahydropyridine results in decreased expression of TH protein] (PMID 32968928)
- HOTAIR affects the reaction [1-Methyl-4-phenyl-1,2,3,6-tetrahydropyridine results in increased expression of IL1B mRNA] (PMID 32968928)
- HOTAIR affects the reaction [1-Methyl-4-phenyl-1,2,3,6-tetrahydropyridine results in increased expression of IL6 mRNA] (PMID 32968928)
- HOTAIR affects the reaction [1-Methyl-4-phenyl-1,2,3,6-tetrahydropyridine results in increased expression of LRRK2 protein] (PMID 32968928)
- HOTAIR affects the reaction [1-Methyl-4-phenyl-1,2,3,6-tetrahydropyridine results in increased expression of NLRP3 mRNA] (PMID 32968928)
- HOTAIR affects the reaction [1-Methyl-4-phenyl-1,2,3,6-tetrahydropyridine results in increased expression of PYCARD mRNA] (PMID 32968928)
- HOTAIR affects the reaction [1-Methyl-4-phenyl-1,2,3,6-tetrahydropyridine results in increased expression of SNCA protein] (PMID 32968928)
- [Caffeine co-treated with 1-Methyl-4-phenyl-1,2,3,6-tetrahydropyridine] results in decreased expression of HRAS mRNA (PMID 20230807)
- Caffeine inhibits the reaction [1-Methyl-4-phenyl-1,2,3,6-tetrahydropyridine results in decreased expression of HRAS mRNA] (PMID 20230807)
- [Nicotine co-treated with 1-Methyl-4-phenyl-1,2,3,6-tetrahydropyridine] results in decreased expression of HRAS mRNA (PMID 20230807)
- Nicotine inhibits the reaction [1-Methyl-4-phenyl-1,2,3,6-tetrahydropyridine results in decreased expression of HRAS mRNA] (PMID 20230807)
- [Caffeine co-treated with 1-Methyl-4-phenyl-1,2,3,6-tetrahydropyridine] results in increased expression of HSP90AA1 mRNA (PMID 20230807)
- Caffeine inhibits the reaction [1-Methyl-4-phenyl-1,2,3,6-tetrahydropyridine results in increased expression of HSP90AA1 mRNA] (PMID 20230807)
- [Nicotine co-treated with 1-Methyl-4-phenyl-1,2,3,6-tetrahydropyridine] results in increased expression of HSP90AA1 mRNA (PMID 20230807)
- Nicotine inhibits the reaction [1-Methyl-4-phenyl-1,2,3,6-tetrahydropyridine results in increased expression of HSP90AA1 mRNA] (PMID 20230807)
- Nicotine inhibits the reaction [1-Methyl-4-phenyl-1,2,3,6-tetrahydropyridine results in increased expression of HSPA5 protein] (PMID 28082123)
- Caffeine inhibits the reaction [1-Methyl-4-phenyl-1,2,3,6-tetrahydropyridine results in increased expression of HSPE1 mRNA] (PMID 20230807)
- Nicotine inhibits the reaction [1-Methyl-4-phenyl-1,2,3,6-tetrahydropyridine results in increased expression of HSPE1 mRNA] (PMID 20230807)
- Vincamine inhibits the reaction [1-Methyl-4-phenyl-1,2,3,6-tetrahydropyridine results in increased expression of IBA1 protein] (PMID 38629493)
- TGM2 protein affects the reaction [1-Methyl-4-phenyl-1,2,3,6-tetrahydropyridine results in increased expression of ICAM1 protein] (PMID 30195017)
- Levodopa inhibits the reaction [1-Methyl-4-phenyl-1,2,3,6-tetrahydropyridine results in increased expression of IDH3A protein] (PMID 23562983)
- tetrakis(N-methyl-4-pyridiniumyl)porphine manganese(III) complex inhibits the reaction [1-Methyl-4-phenyl-1,2,3,6-tetrahydropyridine results in increased expression of IDH3A protein] (PMID 23562983)
- 4-(6-bromo-1,3-benzodioxol-5-yl)-3a,4,5,9b-3H-cyclopenta(c)quinoline inhibits the reaction [IGF1 protein inhibits the reaction [1-Methyl-4-phenyl-1,2,3,6-tetrahydropyridine results in increased expression of NOS2 mRNA]] (PMID 33035625)
- 4-(6-bromo-1,3-benzodioxol-5-yl)-3a,4,5,9b-3H-cyclopenta(c)quinoline inhibits the reaction [IGF1 protein inhibits the reaction [1-Methyl-4-phenyl-1,2,3,6-tetrahydropyridine results in increased expression of NOS2 protein]] (PMID 33035625)
- 4-(6-bromo-1,3-benzodioxol-5-yl)-3a,4,5,9b-3H-cyclopenta(c)quinoline inhibits the reaction [IGF1 protein inhibits the reaction [1-Methyl-4-phenyl-1,2,3,6-tetrahydropyridine results in increased expression of PTGS2 mRNA]] (PMID 33035625)
- 4-(6-bromo-1,3-benzodioxol-5-yl)-3a,4,5,9b-3H-cyclopenta(c)quinoline inhibits the reaction [IGF1 protein inhibits the reaction [1-Methyl-4-phenyl-1,2,3,6-tetrahydropyridine results in increased expression of PTGS2 protein]] (PMID 33035625)
- H 1356 inhibits the reaction [IGF1 protein inhibits the reaction [1-Methyl-4-phenyl-1,2,3,6-tetrahydropyridine results in increased expression of NOS2 mRNA]] (PMID 33035625)
- H 1356 inhibits the reaction [IGF1 protein inhibits the reaction [1-Methyl-4-phenyl-1,2,3,6-tetrahydropyridine results in increased expression of NOS2 protein]] (PMID 33035625)
- H 1356 inhibits the reaction [IGF1 protein inhibits the reaction [1-Methyl-4-phenyl-1,2,3,6-tetrahydropyridine results in increased expression of PTGS2 mRNA]] (PMID 33035625)
- H 1356 inhibits the reaction [IGF1 protein inhibits the reaction [1-Methyl-4-phenyl-1,2,3,6-tetrahydropyridine results in increased expression of PTGS2 protein]] (PMID 33035625)
- IGF1 protein inhibits the reaction [1-Methyl-4-phenyl-1,2,3,6-tetrahydropyridine results in increased expression of NOS2 mRNA] (PMID 33035625)
- IGF1 protein inhibits the reaction [1-Methyl-4-phenyl-1,2,3,6-tetrahydropyridine results in increased expression of NOS2 protein] (PMID 33035625)
- IGF1 protein inhibits the reaction [1-Methyl-4-phenyl-1,2,3,6-tetrahydropyridine results in increased expression of PTGS2 mRNA] (PMID 33035625)
- IGF1 protein inhibits the reaction [1-Methyl-4-phenyl-1,2,3,6-tetrahydropyridine results in increased expression of PTGS2 protein] (PMID 33035625)
- IL17A protein promotes the reaction [1-Methyl-4-phenyl-1,2,3,6-tetrahydropyridine results in decreased expression of IGF1 protein] (PMID 31351185)
- IL17A protein promotes the reaction [1-Methyl-4-phenyl-1,2,3,6-tetrahydropyridine results in increased expression of IL1B protein] (PMID 31351185)
- IL17A protein promotes the reaction [1-Methyl-4-phenyl-1,2,3,6-tetrahydropyridine results in increased expression of TNF protein] (PMID 31351185)
- 1,1-bis(3'-indolyl)-1-(4-chlorophenyl)methane inhibits the reaction [[1-Methyl-4-phenyl-1,2,3,6-tetrahydropyridine co-treated with Probenecid] results in increased expression of IL1A mRNA] (PMID 25406165)
- 1,1-bis(3'-indolyl)-1-(p-anisyl)methane inhibits the reaction [[1-Methyl-4-phenyl-1,2,3,6-tetrahydropyridine co-treated with Probenecid] results in increased expression of IL1A mRNA] (PMID 25406165)
- [1-Methyl-4-phenyl-1,2,3,6-tetrahydropyridine co-treated with Probenecid] results in increased expression of IL1A mRNA (PMID 25406165)
- amentoflavone inhibits the reaction [1-Methyl-4-phenyl-1,2,3,6-tetrahydropyridine results in increased expression of IL1B protein] (PMID 28185818)
- baicalin inhibits the reaction [1-Methyl-4-phenyl-1,2,3,6-tetrahydropyridine results in increased expression of IL1B mRNA] (PMID 38016618)
- baicalin inhibits the reaction [1-Methyl-4-phenyl-1,2,3,6-tetrahydropyridine results in increased expression of IL1B protein] (PMID 38016618)
- benserazide, levodopa drug combination inhibits the reaction [1-Methyl-4-phenyl-1,2,3,6-tetrahydropyridine results in increased expression of IL1B protein] (PMID 28185818)
- CNB 001 inhibits the reaction [1-Methyl-4-phenyl-1,2,3,6-tetrahydropyridine results in increased expression of IL1B protein] (PMID 24995576)
- salvianolic acid B inhibits the reaction [1-Methyl-4-phenyl-1,2,3,6-tetrahydropyridine results in increased expression of IL1B protein] (PMID 24991814)
- TGM2 protein affects the reaction [1-Methyl-4-phenyl-1,2,3,6-tetrahydropyridine results in increased expression of IL1B protein] (PMID 30195017)
- Vincamine inhibits the reaction [1-Methyl-4-phenyl-1,2,3,6-tetrahydropyridine results in increased expression of IL1B mRNA] (PMID 38629493)
- Vincamine inhibits the reaction [1-Methyl-4-phenyl-1,2,3,6-tetrahydropyridine results in increased expression of IL1B protein] (PMID 38629493)
- VIP protein inhibits the reaction [1-Methyl-4-phenyl-1,2,3,6-tetrahydropyridine results in increased expression of IL1B protein] (PMID 12626429)
- TGM2 protein affects the reaction [1-Methyl-4-phenyl-1,2,3,6-tetrahydropyridine results in increased expression of IL2 protein] (PMID 30195017)
- TGM2 protein affects the reaction [1-Methyl-4-phenyl-1,2,3,6-tetrahydropyridine results in increased expression of IL4 protein] (PMID 30195017)
- [Caffeine co-treated with 1-Methyl-4-phenyl-1,2,3,6-tetrahydropyridine] results in increased expression of IL4RA mRNA (PMID 20230807)
- Caffeine inhibits the reaction [1-Methyl-4-phenyl-1,2,3,6-tetrahydropyridine results in increased expression of IL4RA mRNA] (PMID 20230807)
- [Nicotine co-treated with 1-Methyl-4-phenyl-1,2,3,6-tetrahydropyridine] results in decreased expression of IL4RA mRNA (PMID 20230807)
- Nicotine inhibits the reaction [1-Methyl-4-phenyl-1,2,3,6-tetrahydropyridine results in increased expression of IL4RA mRNA] (PMID 20230807)
- baicalin inhibits the reaction [1-Methyl-4-phenyl-1,2,3,6-tetrahydropyridine results in increased expression of IL6 mRNA] (PMID 38016618)
- CNB 001 inhibits the reaction [1-Methyl-4-phenyl-1,2,3,6-tetrahydropyridine results in increased expression of IL6 protein] (PMID 24995576)
- IL6 protein results in decreased susceptibility to 1-Methyl-4-phenyl-1,2,3,6-tetrahydropyridine (PMID 15804595)
- sophoricoside inhibits the reaction [1-Methyl-4-phenyl-1,2,3,6-tetrahydropyridine results in increased expression of IL6 mRNA] (PMID 37741537)
- TGM2 protein affects the reaction [1-Methyl-4-phenyl-1,2,3,6-tetrahydropyridine results in increased expression of IL6 protein] (PMID 30195017)
- Vincamine inhibits the reaction [1-Methyl-4-phenyl-1,2,3,6-tetrahydropyridine results in increased expression of IL6 mRNA] (PMID 38629493)
- Vincamine inhibits the reaction [1-Methyl-4-phenyl-1,2,3,6-tetrahydropyridine results in increased expression of IL6 protein] (PMID 38629493)
- [Caffeine co-treated with 1-Methyl-4-phenyl-1,2,3,6-tetrahydropyridine] results in increased expression of IRAK1 mRNA (PMID 20230807)
- Caffeine inhibits the reaction [1-Methyl-4-phenyl-1,2,3,6-tetrahydropyridine results in increased expression of IRAK1 mRNA] (PMID 20230807)
- [Nicotine co-treated with 1-Methyl-4-phenyl-1,2,3,6-tetrahydropyridine] results in increased expression of IRAK1 mRNA (PMID 20230807)
- Nicotine inhibits the reaction [1-Methyl-4-phenyl-1,2,3,6-tetrahydropyridine results in increased expression of IRAK1 mRNA] (PMID 20230807)
- [Caffeine co-treated with 1-Methyl-4-phenyl-1,2,3,6-tetrahydropyridine] results in increased expression of IRX3 mRNA (PMID 20230807)
- Caffeine inhibits the reaction [1-Methyl-4-phenyl-1,2,3,6-tetrahydropyridine results in decreased expression of IRX3 mRNA] (PMID 20230807)
- [Nicotine co-treated with 1-Methyl-4-phenyl-1,2,3,6-tetrahydropyridine] results in increased expression of IRX3 mRNA (PMID 20230807)
- Nicotine inhibits the reaction [1-Methyl-4-phenyl-1,2,3,6-tetrahydropyridine results in decreased expression of IRX3 mRNA] (PMID 20230807)
- [Caffeine co-treated with 1-Methyl-4-phenyl-1,2,3,6-tetrahydropyridine] results in decreased expression of ITM2B mRNA (PMID 20230807)
- Caffeine inhibits the reaction [1-Methyl-4-phenyl-1,2,3,6-tetrahydropyridine results in decreased expression of ITM2B mRNA] (PMID 20230807)
- [Nicotine co-treated with 1-Methyl-4-phenyl-1,2,3,6-tetrahydropyridine] results in decreased expression of ITM2B mRNA (PMID 20230807)
- Nicotine promotes the reaction [1-Methyl-4-phenyl-1,2,3,6-tetrahydropyridine results in decreased expression of ITM2B mRNA] (PMID 20230807)
- [Nicotine co-treated with 1-Methyl-4-phenyl-1,2,3,6-tetrahydropyridine] results in decreased expression of JMJD6 mRNA (PMID 20230807)
- Nicotine inhibits the reaction [1-Methyl-4-phenyl-1,2,3,6-tetrahydropyridine results in increased expression of JMJD6 mRNA] (PMID 20230807)
- Nicotine affects the reaction [1-Methyl-4-phenyl-1,2,3,6-tetrahydropyridine results in decreased expression of KAT6B mRNA] (PMID 20230807)
- [Nicotine co-treated with 1-Methyl-4-phenyl-1,2,3,6-tetrahydropyridine] results in decreased expression of KAT6B mRNA (PMID 20230807)
- KCNJ6 affects the susceptibility to 1-Methyl-4-phenyl-1,2,3,6-tetrahydropyridine (PMID 8172626)
- 1,2-Dihydroxybenzene-3,5-Disulfonic Acid Disodium Salt inhibits the reaction [1-Methyl-4-phenyl-1,2,3,6-tetrahydropyridine results in decreased expression of KEAP1 protein] (PMID 33368846)
- baicalin inhibits the reaction [1-Methyl-4-phenyl-1,2,3,6-tetrahydropyridine results in increased expression of KEAP1 protein] (PMID 38016618)
- Levodopa inhibits the reaction [1-Methyl-4-phenyl-1,2,3,6-tetrahydropyridine results in decreased expression of KEAP1 protein] (PMID 33368846)
- [Caffeine co-treated with 1-Methyl-4-phenyl-1,2,3,6-tetrahydropyridine] results in increased expression of KIF3B mRNA (PMID 20230807)
- Caffeine inhibits the reaction [1-Methyl-4-phenyl-1,2,3,6-tetrahydropyridine results in decreased expression of KIF3B mRNA] (PMID 20230807)
- Nicotine affects the reaction [1-Methyl-4-phenyl-1,2,3,6-tetrahydropyridine results in decreased expression of KIF3B mRNA] (PMID 20230807)
- [Nicotine co-treated with 1-Methyl-4-phenyl-1,2,3,6-tetrahydropyridine] results in decreased expression of KIF3B mRNA (PMID 20230807)
- TGM2 protein affects the reaction [1-Methyl-4-phenyl-1,2,3,6-tetrahydropyridine results in increased expression of KIT protein] (PMID 30195017)
- [Caffeine co-treated with 1-Methyl-4-phenyl-1,2,3,6-tetrahydropyridine] results in increased expression of KLF4 mRNA (PMID 20230807)
- Caffeine inhibits the reaction [1-Methyl-4-phenyl-1,2,3,6-tetrahydropyridine results in increased expression of KLF4 mRNA] (PMID 20230807)
- [Nicotine co-treated with 1-Methyl-4-phenyl-1,2,3,6-tetrahydropyridine] results in increased expression of KLF4 mRNA (PMID 20230807)
- Nicotine inhibits the reaction [1-Methyl-4-phenyl-1,2,3,6-tetrahydropyridine results in increased expression of KLF4 mRNA] (PMID 20230807)
- NADP inhibits the reaction [TIGAR protein affects the reaction [1-Methyl-4-phenyl-1,2,3,6-tetrahydropyridine results in decreased expression of LAMP1 protein]] (PMID 33359019)
- TIGAR protein affects the reaction [1-Methyl-4-phenyl-1,2,3,6-tetrahydropyridine results in decreased expression of LAMP1 protein] (PMID 33359019)
- TIGAR protein inhibits the reaction [1-Methyl-4-phenyl-1,2,3,6-tetrahydropyridine results in decreased expression of LAMP1 protein] (PMID 33359019)
- [Caffeine co-treated with 1-Methyl-4-phenyl-1,2,3,6-tetrahydropyridine] results in increased expression of LPAR4 mRNA (PMID 20230807)
- Caffeine inhibits the reaction [1-Methyl-4-phenyl-1,2,3,6-tetrahydropyridine results in decreased expression of LPAR4 mRNA] (PMID 20230807)
- [Nicotine co-treated with 1-Methyl-4-phenyl-1,2,3,6-tetrahydropyridine] results in increased expression of LPAR4 mRNA (PMID 20230807)
- Nicotine inhibits the reaction [1-Methyl-4-phenyl-1,2,3,6-tetrahydropyridine results in decreased expression of LPAR4 mRNA] (PMID 20230807)
- [Caffeine co-treated with 1-Methyl-4-phenyl-1,2,3,6-tetrahydropyridine] results in increased expression of MAOA mRNA (PMID 20230807)
- Caffeine inhibits the reaction [1-Methyl-4-phenyl-1,2,3,6-tetrahydropyridine results in increased expression of MAOA mRNA] (PMID 20230807)
- [Nicotine co-treated with 1-Methyl-4-phenyl-1,2,3,6-tetrahydropyridine] results in decreased expression of MAOA mRNA (PMID 20230807)
- Nicotine inhibits the reaction [1-Methyl-4-phenyl-1,2,3,6-tetrahydropyridine results in increased expression of MAOA mRNA] (PMID 20230807)
- geraniol inhibits the reaction [1-Methyl-4-phenyl-1,2,3,6-tetrahydropyridine results in increased expression of MAOB protein] (PMID 24103762)
- MAOB protein results in increased metabolism of 1-Methyl-4-phenyl-1,2,3,6-tetrahydropyridine (PMID 19948168, 23665943)
- [MAOB protein results in increased metabolism of 1-Methyl-4-phenyl-1,2,3,6-tetrahydropyridine] which results in increased abundance of 1-Methyl-4-phenylpyridinium (PMID 23665943)
- [MAOB protein results in increased metabolism of 1-Methyl-4-phenyl-1,2,3,6-tetrahydropyridine] which results in increased chemical synthesis of 1-Methyl-4-phenylpyridinium (PMID 19948168)
- Zonisamide inhibits the reaction [[MAOB protein results in increased metabolism of 1-Methyl-4-phenyl-1,2,3,6-tetrahydropyridine] which results in increased chemical synthesis of 1-Methyl-4-phenylpyridinium] (PMID 19948168)
- [Caffeine co-treated with 1-Methyl-4-phenyl-1,2,3,6-tetrahydropyridine] results in increased expression of MAP2K7 mRNA (PMID 20230807)
- Caffeine inhibits the reaction [1-Methyl-4-phenyl-1,2,3,6-tetrahydropyridine results in increased expression of MAP2K7 mRNA] (PMID 20230807)
- [Nicotine co-treated with 1-Methyl-4-phenyl-1,2,3,6-tetrahydropyridine] results in decreased expression of MAP2K7 mRNA (PMID 20230807)
- Nicotine inhibits the reaction [1-Methyl-4-phenyl-1,2,3,6-tetrahydropyridine results in increased expression of MAP2K7 mRNA] (PMID 20230807)
- [Caffeine co-treated with 1-Methyl-4-phenyl-1,2,3,6-tetrahydropyridine] results in decreased expression of MAP3K12 mRNA (PMID 20230807)
- Caffeine inhibits the reaction [1-Methyl-4-phenyl-1,2,3,6-tetrahydropyridine results in increased expression of MAP3K12 mRNA] (PMID 20230807)
- [Nicotine co-treated with 1-Methyl-4-phenyl-1,2,3,6-tetrahydropyridine] results in decreased expression of MAPK1 mRNA (PMID 20230807)
- Nicotine inhibits the reaction [1-Methyl-4-phenyl-1,2,3,6-tetrahydropyridine results in increased expression of MAPK1 mRNA] (PMID 20230807)
- [Caffeine co-treated with 1-Methyl-4-phenyl-1,2,3,6-tetrahydropyridine] results in increased expression of MC2R mRNA (PMID 20230807)
- Caffeine inhibits the reaction [1-Methyl-4-phenyl-1,2,3,6-tetrahydropyridine results in decreased expression of MC2R mRNA] (PMID 20230807)
- [Nicotine co-treated with 1-Methyl-4-phenyl-1,2,3,6-tetrahydropyridine] results in decreased expression of ME1 mRNA (PMID 20230807)
- Nicotine inhibits the reaction [1-Methyl-4-phenyl-1,2,3,6-tetrahydropyridine results in decreased expression of ME1 mRNA] (PMID 20230807)
- NFE2L2 protein affects the reaction [1-Methyl-4-phenyl-1,2,3,6-tetrahydropyridine results in increased expression of MIR138-1 mRNA] (PMID 29071302)
- NFE2L2 protein affects the reaction [1-Methyl-4-phenyl-1,2,3,6-tetrahydropyridine affects the expression of MIR380 mRNA] (PMID 29071302)
- NFE2L2 protein affects the reaction [1-Methyl-4-phenyl-1,2,3,6-tetrahydropyridine results in increased expression of MIR674 mRNA] (PMID 29071302)
- [Caffeine co-treated with 1-Methyl-4-phenyl-1,2,3,6-tetrahydropyridine] results in decreased expression of MMP7 mRNA (PMID 20230807)
- Caffeine inhibits the reaction [1-Methyl-4-phenyl-1,2,3,6-tetrahydropyridine results in increased expression of MMP7 mRNA] (PMID 20230807)
- [Nicotine co-treated with 1-Methyl-4-phenyl-1,2,3,6-tetrahydropyridine] results in decreased expression of MMP7 mRNA (PMID 20230807)
- Nicotine inhibits the reaction [1-Methyl-4-phenyl-1,2,3,6-tetrahydropyridine results in increased expression of MMP7 mRNA] (PMID 20230807)
